Ortholog: docking protein 7
KEGG ortholog K24038
Symbol: DOK7

Diseases
Congenital myasthenic syndrome (H00770)
Fetal akinesia deformation sequence (H00987)

Functional classification
KEGG Orthology (KO) > Brite Hierarchies > Protein families: signaling and cellular processes > Domain-containing proteins not elsewhere classified
Domain-containing proteins not elsewhere classified > Phosphotyrosine binding (PTB) domain-containing proteins > IRS related family proteins

Genes in model organisms
Homo sapiens (human): DOK7
Mus musculus (house mouse): Dok7
Rattus norvegicus (rat): Dok7
Danio rerio (zebrafish): dok7a, dok7b

References
Okada K et al. The muscle protein Dok-7 is essential for neuromuscular synaptogenesis. Science 312:1802-5 (2006) doi:10.1126/science.1127142
